Caption: Not all metabolic pathways are shown. Black and grey pathways and proteins indicate presence during Fe-limitation, white proteins indicate significantly down-regulated proteins, colored pathways were significantly up-regulated in Fe-limited cells compared to Fe-replete cells. A) Pentose Phosphate Pathway, B) The rejoining of the pentose phosphate pathway with glycolysis and generation of pyruvate. C) Polyamine synthesis using spermine synthase. D) Proposed reduction of Fe+3 and eventual transport of Fe into cells. Purple: photosynthesis and glycolysis-gluconeogenesis, red: nucleotide metabolism, teal: lipid metabolism, orange: amino acid metabolism.
Paper: Diatom Proteomics Reveals Unique Acclimation Strategies to Mitigate Fe Limitation. Brook L. Nunn, et al. PLoS One. 2013;8(10):e75653. PMC3797725, F5
Pathway figure: Diatom Proteomics Reveals Unique Acclimation Strategies to Mitigate Fe Limitation
